Possible Homo sapiens genes, matched automatically to the figure's text: MIR1299, JAK2, GAB1, LIF, STAT3, MIR1225

Caption: Schematic elucidation of circRNAs’ regulation of the JAK-STAT and MAPK-ERK signaling pathway and their consequential mediation of OSCC
Paper: CircRNA: the potential biomarkers and therapeutic targets in oral squamous cell carcinoma (OSCC). Jun-Lin Lv, et al. Front Oncol. 2025;15(NA). PMC12176845, F5
Pathway figure: CircRNA: the potential biomarkers and therapeutic targets in oral squamous cell carcinoma (OSCC)
